Glycerate kinase (gene GLYCTK, UniProt Q8IVS8, HMDBP07384, locus 3p21.1); also called HBeAg-binding protein 4

Organism: Homo sapiens
Type: enzyme
EC: 2.7.1.31
Location: Mitochondrion; Isoform 2:Cytoplasm
General function: Carbohydrate transport and metabolism
Domains: MOFRL (PF05161), DUF4147 (PF13660)

Reactions
reaction R01514 (experimental data)

Pathways
3-Phosphoglycerate dehydrogenase deficiency (SMP00721); D-glyceric acidura (SMP00529); Dihydropyrimidine Dehydrogenase Deficiency (DHPD) (SMP00179); Dimethylglycine Dehydrogenase Deficiency (SMP00484); Dimethylglycine Dehydrogenase Deficiency (SMP00242); Familial lipoprotein lipase deficiency (SMP00530); Glycerol Kinase Deficiency (SMP00187); Glycerolipid metabolism (map00561); Glycerolipid Metabolism (SMP00039); Glycine, serine and threonine metabolism (map00260); Glycine, serine and threonine metabolism (map00260); Glyoxylate and dicarboxylate metabolism (map00630); Hyperglycinemia, non-ketotic (SMP00485); Non Ketotic Hyperglycinemia (SMP00223); Sarcosinemia (SMP00244)

Associated metabolites
3-Phosphoglyceric acid; Glyceric acid; Adenosine triphosphate; ADP

Gene Ontology
Biological process: protein phosphorylation
Cellular component: mitochondrion; Golgi apparatus
Molecular function: ATP binding; glycerate kinase activity

References
PMID 14702039, PMID 15489334, PMID 15498874, PMID 16753811